a 5-methyl-3-oxohexanoyl-[acp] (cpd48527) in ModelSEED biochemistry

formula C21H36N3O10PR2S, charge 0; SMILES *[NH2+][C@@H](COP(=O)([O-])OCC(C)(C)[C@@H](O)C(=O)NCCC(=O)NCCSC(=O)CC(=O)CC(C)C)C(*)=O

Synonyms: a 5-methyl-3-oxohexanoyl-[acyl-carrier-protein]

MetaCyc 5-Methyl-3-Oxohexanoyl-ACP

Formed in:
- NADP + a (3R)-3-hydroxy-5-methylhexanoyl-[acp] <=> NADPH + H+ + a 5-methyl-3-oxohexanoyl-[acp] (rxn57567)
- H+ + Isovaleryl-CoA + Malonyl-acyl-carrierprotein- <=> CoA + CO2 + a 5-methyl-3-oxohexanoyl-[acp] (rxn58191)